Pathway figure: PTH binds to the 7-transmembrane PTH1R, which is a GPCR
Paper: The Parathyroid Gland and Heart Disease. Spandana J. Brown, et al. Methodist Debakey Cardiovasc J. 2017 Apr-Jun;13(2):49-54. PMC5512678, F1

Caption: PTH binds to the 7-transmembrane PTH1R, which is a GPCR. Activation of this receptor can activate cAMP/PKA or PLC/PKC cascades depending on the end organ. In the heart, the PKC pathway is activated and leads to downstream effects such as cell proliferation/hypertrophy and increased chronotropy. In vascular smooth muscle cells, PTH activation of cAMP cascade decreases Ca++ influx and leads to vasodilation. PTH: pituitary thyroid hormone; GPCR: G-protein coupled receptors; cAMP: cyclic adenosine monophosphate; PKA: protein kinase A; PLC: phospholipase C; PKC: protein kinase C
